MIR625 (Homo sapiens): relations recorded in Comparative Toxicogenomics Database
This database curates links between chemicals and genes. Its gene-to-gene pairs are inferred by rule, often only because both genes are linked to the same chemical, so the cited papers may not show a direct effect.

MIR625 controls expression of WEE1.
MIR625 has its expression controlled by LINC00511 [PMID 35363093]; SNAP47.
MIR625 is affected by Resveratrol [PMID 25605016]; cadmium dichloride [PMID 20145152]; chromium(6+) [PMID 35101437]; medroxyprogesterone acetate [PMID 22543862]; methamidophos [PMID 30602960]; paracetamol [PMID 28545106]; sodium arsenite [PMID 28972549, 34032870].